# Alpha-aminoadipic and alpha-ketoadipic aciduria
KEGG disease H02644
Category: Inherited metabolic disorder

Alpha-aminoadipic and alpha-ketoadipic aciduria (AAKAD) is an autosomal recessive inborn error of lysine, hydroxylysine, and tryptophan degradation. This disease is associated with varying neurological symptoms. DHTKD1 mutations have been reported in patients. DHTKD1 encodes the E1 subunit of the alpha-ketoadipic acid dehydrogenase complex.

Genes
- DHTKD1 (dehydrogenase E1 and transketolase domain containing 1)

Pathways
- Lysine degradation (hsa00310)
- Tryptophan metabolism (hsa00380)

Networks
- Lysine degradation (nt06036)

Classification
- Human diseases in ICD-11 classification > 05 Endocrine, nutritional or metabolic diseases > Metabolic disorders > Inborn errors of metabolism > 5C50  Inborn errors of amino acid or other organic acid metabolism
- Pathway-based classification of diseases > Amino acid metabolism > nt06036  Lysine degradation

Cross-references
- ICD-11: 5C50.4
- OMIM: 204750

References
- Danhauser K et al. DHTKD1 mutations cause 2-aminoadipic and 2-oxoadipic aciduria. Am J Hum Genet 91:1082-7 (2012) doi:10.1016/j.ajhg.2012.10.006
- Hagen J et al. Genetic basis of alpha-aminoadipic and alpha-ketoadipic aciduria. J Inherit Metab Dis 38:873-9 (2015) doi:10.1007/s10545-015-9841-9
